Automatic matches of the figure's words to Homo sapiens gene names (unchecked): PIK3CA, PIK3CB, PIK3CD, PIK3CG, PIK3R3, PIK3R4, PIK3R5, PIK3R6, PIK3R1, PIK3R2, GRK1, GRK4, GRK5, GRK6, GRK7, GRK2, GRK3, PTPA, AKT1, AKT2, AKT3, WNT1, WNT2, WNT2B, WNT3, WNT3A, WNT4, WNT6, WNT7A, WNT7B, WNT8A, WNT8B, WNT9A, WNT9B, WNT10A, WNT10B, WNT11, WNT16, WNT5A, WNT5B, PDK1, PDK2, PDK3, PDK4, SGK1, RBFOX1, SLC2A4, NALCN, RYR1, RYR2, RYR3, ITPR1, ITPR2, ITPR3

Caption: Lithium affected DAF-16 (Forkhead box O; FOXO) transcription factor phosphorylation via a pathway that required the insulin receptor, G proteins, β-arrestin, PDK-1, Akt, and SGK-1. Akt/SGK-1 can regulate the function of various ion channels by potentially phosphorylating consensus sites in voltage-gated calcium channels (VGCC), the ryanodine receptor (RYR), the Na+ leak current channel (NALCN) and the inositol 1,4,5 trisphosphate receptor (ITPR2). The T-box transcription factor (TBX) interacts with Wnt and insulin signaling pathways. RNA binding protein, fox-1 homolog (RBFOX1) regulates the splicing of VGCC and insulin receptor genes, among others
Paper: Converging evidence for functional connections between the lithium response and PI3K-Akt signaling. Donard S. Dwyer, et al. Transl Psychiatry. 2024;14(NA). PMC11530542, F1
Pathway figure: Lithium signaling pathway and related targets identified in C. elegans
